MIBiG BGC0000994: FK-520

Organism: Streptomyces hygroscopicus subsp. ascomyceticus (NCBI taxon 132248)
Biosynthetic class: NRPS, Type I; PKS
Locus: AF235504.1
Annotation: completeness unknown, quality questionable.

Compounds
- FK-520: C43H69NO12, 791.4820 Da; SMILES [H][C@]12O[C@](O)([C@H](C)C[C@@H]1OC)C(=O)C(=O)N1CCCC[C@@]1([H])C(=O)O[C@@H]([C@H](C)[C@@H](O)CC(=O)[C@H](CC)\C=C(C)/C[C@H](C)C[C@@H]2OC)C(\C)=C\[C@@H]1CC[C@@H](O)C(C1)OC; structure evidence: Other (knockout gene) [doi:10.1016/S0378-1119(00)00171-2]; Other (comparison standard) [doi:10.1016/S0378-1119(00)00171-2]; NMR [doi:10.7164/antibiotics.41.1592]; database ids npatlas:NPA03615

Assembly line
Module Unk01 on fkbP (NRPS type1): adenylation selecting pipecolic acid. inactive

Genes, in cluster order
- fkbW (AAF86380.1): FkbW. predicted role: biosynthetic, additional; domains Peptidase_S9
- fkbU (AAF86381.1): polyhydroxybutyrate depolymerase. predicted role: biosynthetic, additional; domains Peptidase_S9
- fkbR2 (AAF86382.1): FkbR2
- fkbR1 (AAF86383.1): FkbR1. predicted role: regulatory
- fkbE (AAF86384.1): FkbE. predicted role: biosynthetic, additional
- fkbF (AAF86385.1): FkbF
- fkbG (AAF86386.1): FkbG. predicted role: biosynthetic, additional; domains Methyltransf_3, PCMT
- fkbH (AAF86387.1): FkbH. predicted role: biosynthetic, additional; domain order FkbH
- fkbI (AAF86388.1): FkbI. predicted role: biosynthetic, additional; domains Acyl-CoA_dh_N, Acyl-CoA_dh_M, Acyl-CoA_dh_1
- fkbJ (AAF86389.1): FkbJ. predicted role: biosynthetic, additional; domain order PP-binding
- fkbK (AAF86390.1): FkbK. predicted role: biosynthetic, additional
- fkbL (AAF86391.1): FkbL. predicted role: biosynthetic, additional
- fkbC (AAF86392.1): FkbC. predicted role: biosynthetic; domain order PKS_KS(Modular-KS) - PKS_AT - PKS_DH - PKS_KR - ACP - PKS_KS(Modular-KS) - PKS_AT - PKS_DH - PKS_ER - PKS_KR - ACP - PKS_Docking_Cterm
- fkbB (AAF86393.1): FkbB. predicted role: biosynthetic; domain order CAL_domain - PKS_ER - ACP - PKS_KS(Modular-KS) - PKS_AT - PKS_DH - PKS_KR - ACP - PKS_KS(Modular-KS) - PKS_AT - PKS_DH - PKS_KR - ACP - PKS_KS(Modular-KS) - PKS_AT - PKS_DH - PKS_KR - PKS_PP - PKS_KS(Modular-KS) - PKS_AT - PKS_DH - ACP
- fkbO (AAF86394.1): FkbO
- fkbP (AAF86395.1): FkbP. predicted role: biosynthetic; domain order Condensation_LCL - AMP-binding - PCP - Condensation_LCL
- fkbA (AAF86396.1): FkbA. predicted role: biosynthetic; domain order PKS_Docking_Nterm - PKS_KS(Modular-KS) - PKS_AT - PKS_DH - PKS_ER - PKS_KR - ACP - PKS_KS(Modular-KS) - PKS_AT - PKS_DH - PKS_KR - ACP - PKS_KS(Modular-KS) - PKS_AT - PKS_DH - PKS_ER - PKS_KR - PKS_PP - PKS_KS(Modular-KS) - PKS_AT - ACP
- fkbD (AAF86397.1): FkbD. predicted role: biosynthetic, additional; domains p450
- fkbM (AAF86398.1): FkbM
- fkbN (AAF86399.1): FkbN. predicted role: regulatory
- fkbQ (AAF86400.1): FkbQ. predicted role: biosynthetic, additional; domain order Thioesterase
- fkbS (AAF86401.1): FkbS. predicted role: biosynthetic, additional; domains ADH_zinc_N

References: doi:10.1016/S0378-1119(00)00171-2, doi:10.7164/antibiotics.41.1592